Pathway figure: Role of Calcium, Vitamin D, and the Extrarenal Vitamin D Hydroxylases in carinogenesis
Paper: Role of Calcium, Vitamin D, and the Extrarenal Vitamin D Hydroxylases in carinogenesis. Julia Höbaus, et al. Anticancer Agents Med Chem. ;13(1):20-35. PMC3826118, F1
Text mining of the figure suggests these Homo sapiens genes: CASR, CTNNB1, VDR, MT-CO2, TCF4, CDH1, CYP24A1

Caption: Classical action of 1,25-dihydroxyvitamin D3 (1,25-D3) is mediated by binding of the vitamin D receptor (VDR) – retinoid X receptor (RXR) – 1,25-D3 complex to Vitamin D Response Elements in the DNA. 1,25-D3 decreases proliferation by reducing Prostaglandin E2 (PGE2) levels through inhibiting the synthesizing enzyme cyclooxygenase-2 (COX2) and inducing the degrading enzyme 15-hydroxyprostaglandin dehydrogenase (PGDH). Further 1,25-D3 is able to increase intestinal Ca2+ uptake through activation of calcium channels. 1,25-D3 counteracts Wnt signaling through increased E-cadherin and Wnt inhibitor (e.g. Dickkopf 1 and 4) expression, as well as through sequestring β-catenin in thecytoplasm. Wnt signaling can also be inhibited through calcium sensing receptor (CaSR) activation. The CaSR mediates inhibition of the Wnt pathway by reducing TCF4 expression, enhancing Wnt antagonist expression (Wnt5a, Dickkopf 5) as well as increasing β-catenin phosphorylation/ubiquitinilation. Calcium in the gut lumen is able to form complexes with irritable bile acids (e.g. lithocholic acid (LC)) which are thereby neutralized. This will counteract VDR-LC induced CYP24A1 gene expression. Phospholipids (PL), Phospholipase A (PLA), Arachidonic Acid (AA), Calcium2+ (Ca).
